Connections of The PPN, and the direct and indirect pathway of BG-thalamocortical circuits under normal (A) and PD (B) conditions
A Review of the Pedunculopontine Nucleus in Parkinson's Disease. Isobel T. French, et al. Front Aging Neurosci. 2018;10:99. PMC5933166, Figure 1

The connections of The PPN, and the direct and indirect pathway of BG-thalamocortical circuits under normal (A) and PD (B) conditions. Red, green, and yellow lines denote glutamatergic, GABAergic and dopaminergic projections respectively, while blue lines indicate chemically amalgamated projections. Thickening lines show increased activity whereas thinning lines show decreased activity when alterations occur in the average activity rate of specific projection pathways in PD compared with the normal state. Dotted yellow lines indicate loss. The striatum and STN deliver input from incoming cortical information to the BG. The GPi and SNr deliver output information from the BG to the rest of the brain and apply robust inhibitory control on targets in the thalamus and the brainstem. This tonic inhibitory input must be disinhibited to permit normal movements to occur. The striatum applies opposite influences on the GPi and SNr via two distinct classes of efferent neurons, namely the D1-receptor-rich “direct pathway” positively modulated by DA and the D2-receptor-rich “indirect pathway” negatively modulated by DA. The loss of DA in PD's causes disequilibrium in the activity of these two striatofugal pathways and their corresponding cortical inputs.
